Polyribonucleotides
Mus musculus, Comparative Toxicogenomics Database, MeSH D011131

Interactions in context:
- [Polyribonucleotides analog results in decreased expression of MIR200A mRNA] which results in increased expression of ACTA2 protein (PMID 33069761)
- [Polyribonucleotides analog results in increased expression of MIR200A mRNA] which results in decreased expression of ACTA2 protein (PMID 33069761)
- [Polyribonucleotides analog results in decreased expression of MIR200A mRNA] which results in increased expression of COL1A2 protein (PMID 33069761)
- [Polyribonucleotides analog results in increased expression of MIR200A mRNA] which results in decreased expression of COL1A2 protein (PMID 33069761)
- [Polyribonucleotides analog results in decreased expression of MIR200A mRNA] which results in increased expression of COL3A1 protein (PMID 33069761)
- [Polyribonucleotides analog results in increased expression of MIR200A mRNA] which results in decreased expression of COL3A1 protein (PMID 33069761)
- [Polyribonucleotides analog results in decreased expression of MIR200A mRNA] which results in increased expression of CXCL14 mRNA (PMID 33069761)
- [Polyribonucleotides analog results in increased expression of MIR200A mRNA] which results in decreased expression of CXCL14 mRNA (PMID 33069761)

Effects on cell and tissue processes:
- Polyribonucleotides results in increased positive regulation of siRNA production, in Embryo, Mammalian, Fibroblasts (PMID 30404558)
- Polyribonucleotides results in increased positive regulation of siRNA production, in Kidney Tubules, Proximal, Epithelial Cells, Cell Line (PMID 30404558)
- [Polyribonucleotides results in increased positive regulation of siRNA production] inhibits the reaction [sodium arsenite results in increased stress granule assembly], in Kidney Tubules, Proximal, Epithelial Cells, Cell Line (PMID 30404558)
- [Polyribonucleotides results in increased positive regulation of siRNA production] inhibits the reaction [sodium arsenite results in increased stress granule assembly], in Embryo, Mammalian, Fibroblasts (PMID 30404558)
- [Polyribonucleotides results in increased positive regulation of siRNA production] inhibits the reaction [[sodium arsenite results in increased stress granule assembly] which affects the localization of EIF3B protein], in Kidney Tubules, Proximal, Epithelial Cells, Cell Line (PMID 30404558)
- [Polyribonucleotides results in increased positive regulation of siRNA production] inhibits the reaction [[sodium arsenite results in increased stress granule assembly] which affects the localization of EIF3B protein], in Embryo, Mammalian, Fibroblasts (PMID 30404558)
- [Polyribonucleotides results in increased positive regulation of siRNA production] inhibits the reaction [[sodium arsenite results in increased stress granule assembly] which affects the localization of ELAVL1 protein], in Embryo, Mammalian, Fibroblasts (PMID 30404558)
